# angiosarcoma

Organism: Mus musculus
Source: PhosphoSitePlus disease-associated sites

Proteins with other changes (1):
- Bub1b (BUB1B, mitotic checkpoint serine/threonine kinase): K243-ac mutation of site (mutated site develop cancers in mice); PMID 23878276
